Curated chemical-gene interactions, Comparative Toxicogenomics Database
Organism: organism not stated

Interactions in context:
- the compound binds to and results in decreased activity of OPRK1 protein (PMID 10802031, 10940359, 10958121)

Compound: norbinaltorphimine (MeSH C051844)
